L-threonine biosynthesis in Shewanella violacea (strain JCM 10179 / CIP 106290 / LMG 19151 / DSS12)

Class: Amino-acid biosynthesis

Sub-pathway: L-threonine from L-aspartate
Step 2 of 5: Aspartate-semialdehyde dehydrogenase, gene asd (SVI_2879), UniProt Q56734, EC 1.2.1.11
  L-aspartate 4-semialdehyde + phosphate + NADP(+) = 4-phospho-L-aspartate + NADPH + H(+) [RHEA:24284]
  Evidence for the pathway: by sequence model
